victorins biosynthetic gene cluster (FunBGCs FBGC00496)

Organism: Cochliobolus victoriae FI3
Core enzymes: RiPP PP

Genes, in cluster order
- CYP1 (Cvic_000001; Cvic:CDS:EUN23147): bifunctional cytochrome P450/NADPH-P450 reductase CYP1
- vicYu (Cvic_000004; Cvic:vicYu_exon): DUF3328 protein VicYu
- vicYa (Cvic_000005; Cvic:vicYa_exon): DUF3328 protein VicYa
- NOX5 (Cvic_000003; Cvic:NOX5_exon): NADPH oxidase NOX5
- vicYv1 (Cvic_000009; Cvic:vicY1_exon): DUF3328 protein VicYv1
- vicYw1 (Cvic_000007; Cvic:vicYw_exon): DUF3328 protein VicYw1
- vicK1 (Cvic_000002; Cvic:CDS:EUN20452): copper amine oxidase VicK1
- vicA1 (Cvic_000008; Cvic:vicA1_exon): victorin proprotein VicA1
- vicYx1 (Cvic_000006; Cvic:vicYx1_exon): DUF3328 protein VicYx1

References: PMID 32929037, doi:10.1073/pnas.2010573117